Participants:
- octadecanoyl-CoA [stearoyl-CoA(4−)]: CHEBI:57394; formula C39H66N7O17P3S, charge -4; SMILES CCCCCCCCCCCCCCCCCC(=O)SCCNC(=O)CCNC(=O)[C@H](O)C(C)(C)COP(=O)([O-])OP(=O)([O-])OC[C@H]1O[C@@H](n2cnc3c(N)ncnc32)[C@H](O)[C@@H]1OP(=O)([O-])[O-]
- 1-hexadecanoyl-sn-glycero-3-phosphocholine: CHEBI:72998; formula C24H50NO7P, charge 0; SMILES CCCCCCCCCCCCCCCC(=O)OC[C@@H](O)COP(=O)([O-])OCC[N+](C)(C)C
- 1-hexadecanoyl-2-octadecanoyl-sn-glycero-3-phosphocholine: CHEBI:73000; formula C42H84NO8P, charge 0; SMILES CCCCCCCCCCCCCCCCCC(=O)O[C@H](COC(=O)CCCCCCCCCCCCCCC)COP(=O)([O-])OCC[N+](C)(C)C
- CoA [coenzyme A(4−)]: CHEBI:57287; formula C21H32N7O16P3S, charge -4; SMILES CC(C)(COP(=O)([O-])OP(=O)([O-])OC[C@H]1O[C@@H](n2cnc3c(N)ncnc32)[C@H](O)[C@@H]1OP(=O)([O-])[O-])[C@@H](O)C(=O)NCCC(=O)NCCS
Reaction SMILES (left to right): CCCCCCCCCCCCCCCCCC(=O)SCCNC(=O)CCNC(=O)[C@H](O)C(C)(C)COP(=O)([O-])OP(=O)([O-])OC[C@H]1O[C@@H](N2C=NC3=C2N=CN=C3N)[C@H](O)[C@@H]1OP(=O)([O-])[O-].CCCCCCCCCCCCCCCC(=O)OC[C@@H](O)COP(=O)([O-])OCC[N+](C)(C)C>>[H][C@@](COC(=O)CCCCCCCCCCCCCCC)(COP(=O)([O-])OCC[N+](C)(C)C)OC(=O)CCCCCCCCCCCCCCCCC.CC(C)(COP(=O)([O-])OP(=O)([O-])OC[C@H]1O[C@@H](N2C=NC3=C2N=CN=C3N)[C@H](O)[C@@H]1OP(=O)([O-])[O-])[C@@H](O)C(=O)NCCC(=O)NCCS
Status: approved, chemically balanced.

Enzymes curated in Swiss-Prot (4 proteins, 4 organisms):
- Homo sapiens (Human): LPCAT3, Lysophospholipid acyltransferase 5 (Q6P1A2; physiological direction left-to-right; experimental; PMID:18195019)
- Bos taurus (Bovine): LPCAT3, Lysophospholipid acyltransferase 5 (Q3SZL3; physiological direction left-to-right; by similarity)
- Mus musculus (Mouse): Lpcat3, Lysophospholipid acyltransferase 5 (Q91V01; physiological direction left-to-right; by similarity)
- Rattus norvegicus (Rat): Lpcat3, Lysophospholipid acyltransferase 5 (Q5FVN0; physiological direction left-to-right; by similarity)

Literature: PMID:18195019

These participants make up RHEA:35987: octadecanoyl-CoA + 1-hexadecanoyl-sn-glycero-3-phosphocholine = 1-hexadecanoyl-2-octadecanoyl-sn-glycero-3-phosphocholine + CoA
Gene Ontology function: GO:0047184 1-acylglycerophosphocholine O-acyltransferase activity
Specific form of: a 1-acyl-sn-glycero-3-phosphocholine + an acyl-CoA = a 1,2-diacyl-sn-glycero-3-phosphocholine + CoA (RHEA:12937)
